Organism: Prochlorococcus marinus (strain SARG / CCMP1375 / SS120)

Sub-pathway: pyridoxine 5'-phosphate from D-erythrose 4-phosphate
Step 5 of 5: Pyridoxine 5'-phosphate synthase, gene pdxJ (Pro_1089), UniProt Q7VBK3, EC 2.6.99.2
  3-amino-2-oxopropyl phosphate + 1-deoxy-D-xylulose 5-phosphate = pyridoxine 5'-phosphate + phosphate + 2 H2O + H(+) [RHEA:15265]
  Location: Cytoplasm
  Function: Catalyzes the complicated ring closure reaction between the two acyclic compounds 1-deoxy-D-xylulose-5-phosphate (DXP) and 3-amino-2-oxopropyl phosphate (1-amino-acetone-3-phosphate or AAP) to form pyridoxine 5'-phosphate (PNP) and inorganic phosphate.
  Evidence for the pathway: by sequence model

Pathway: pyridoxine 5'-phosphate biosynthesis (cofactor biosynthesis) in Prochlorococcus marinus (strain SARG / CCMP1375 / SS120).
